Type: chemical
Organism: Homo sapiens

Targets:
[this chemical] up-regulates FOS by chemical activation. Other
[this chemical] up-regulates FOSB by chemical activation. Other
[this chemical] up-regulates JUN by chemical activation. Other
[this chemical] up-regulates JUNB by chemical activation. Other
[this chemical] up-regulates JUND by chemical activation. Other
[this chemical] up-regulates MAPK11 by chemical activation. Other
[this chemical] up-regulates MAPK13 by chemical activation. Other
[this chemical] up-regulates MAPK14 by chemical activation. Other
[this chemical] up-regulates MAPK8 by chemical activation. Other
[this chemical] up-regulates PCSK7 by chemical activation. PMID 16581040
[this chemical] up-regulates p38 (protein family) by chemical activation. Other

Regulator: (-)-anisomycin
Identifier: CHEBI:338412